Malondialdehyde (part 10 of 14)
Rattus norvegicus, Comparative Toxicogenomics Database, MeSH D008315

- Dithiothreitol inhibits the reaction [[[Flavin Mononucleotide co-treated with Sodium Chloride co-treated with Edetic Acid co-treated with ammonium ferrous sulfate co-treated with NADP metabolite co-treated with Enzymes and Coenzymes] results in increased lipid oxidation] which results in increased abundance of Malondialdehyde] (PMID 106178)
- Docosahexaenoic Acids inhibits the reaction [[Cadmium Chloride results in increased lipid oxidation] which results in increased abundance of Malondialdehyde], in Hippocampus (PMID 34405727)
- [Doxorubicin results in increased lipid oxidation] which results in increased abundance of Malondialdehyde, in Liver (PMID 26335259, 33827303, 38567888)
- [Doxorubicin results in increased lipid oxidation] which results in increased abundance of Malondialdehyde, in Myocytes, Cardiac (PMID 31545955, 34713381)
- [Doxorubicin results in increased lipid oxidation] which results in increased abundance of Malondialdehyde, in Kidney (PMID 25411067, 31376360, 33827303)
- [Doxorubicin results in increased lipid oxidation] which results in increased abundance of Malondialdehyde, in Mitochondria, Liver (PMID 28642010)
- [Doxorubicin results in increased lipid oxidation] which results in increased abundance of Malondialdehyde, in Testis (PMID 28818578)
- [Doxorubicin results in increased lipid oxidation] which results in increased abundance of Malondialdehyde, in Heart (PMID 29315967, 30588110)
- [Doxorubicin results in increased lipid oxidation] which results in increased abundance of Malondialdehyde, in Prosencephalon (PMID 28815802)
- [Doxorubicin results in increased lipid oxidation] which results in increased abundance of Malondialdehyde, in Hippocampus (PMID 35843304, 39426736)
- [Doxorubicin results in increased lipid oxidation] which results in increased abundance of Malondialdehyde, in Myocytes, Cardiac, Cell Line, Transformed (PMID 38573338)
- [Doxorubicin results in increased lipid oxidation] which results in increased secretion of Malondialdehyde, in Myocytes, Cardiac, Cells, Cultured (PMID 34105389)
- [Dust results in increased lipid oxidation] which results in increased abundance of Malondialdehyde, in Lung (PMID 30496634)
- Edaravone inhibits the reaction [[APP protein modified form results in increased lipid oxidation] which results in increased abundance of Malondialdehyde], in Hippocampus, Neurons, Cells, Cultured (PMID 26111763)
- Edaravone inhibits the reaction [[Valproic Acid results in increased lipid oxidation] which results in increased abundance of Malondialdehyde], in Intestine, Small (PMID 25304967)
- [efavirenz co-treated with Lamivudine co-treated with Tenofovir] promotes the reaction [[[isoniazid, pyrazinamide, rifampin drug combination co-treated with Ethambutol] results in increased lipid oxidation] which results in increased abundance of Malondialdehyde], in Testis (PMID 34118364)
- [[efavirenz co-treated with Lamivudine co-treated with Tenofovir] results in increased lipid oxidation] which results in increased abundance of Malondialdehyde, in Testis (PMID 34118364)
- eicosapentaenoic acid ethyl ester inhibits the reaction [[Methotrexate results in increased lipid oxidation] which results in increased abundance of Malondialdehyde], in Testis (PMID 37450014)
- elaidic acid promotes the reaction [[Acrylamide results in increased lipid oxidation] which results in increased abundance of Malondialdehyde], in Hepatic Stellate Cells, Cell Line, Transformed (PMID 38740238)
- eleostearic acid inhibits the reaction [[sodium arsenite results in increased lipid oxidation] which results in increased abundance of Malondialdehyde], in Kidney (PMID 23422533)
- Ellagic Acid inhibits the reaction [[Carbon Tetrachloride affects lipid oxidation] which results in increased abundance of Malondialdehyde], in Testis (PMID 35236242)
- Ellagic Acid inhibits the reaction [[chromium hexavalent ion affects lipid oxidation] which results in increased abundance of Malondialdehyde], in Kidney (PMID 36108929)
- Ellagic Acid inhibits the reaction [[chromium hexavalent ion affects lipid oxidation] which results in increased abundance of Malondialdehyde], in Kidney, Mitochondria (PMID 36108929)
- Ellagic Acid inhibits the reaction [[Doxorubicin results in increased lipid oxidation] which results in increased abundance of Malondialdehyde], in Prosencephalon (PMID 28815802)
- Ellagic Acid inhibits the reaction [[Streptozocin results in increased lipid oxidation] which results in increased abundance of Malondialdehyde], in Kidney (PMID 34661493)
- empagliflozin inhibits the reaction [[Doxorubicin results in increased lipid oxidation] which results in increased abundance of Malondialdehyde], in Hippocampus (PMID 39426736)
- Enalapril inhibits the reaction [[Isoproterenol results in increased lipid oxidation] which results in increased abundance of Malondialdehyde], in Heart (PMID 30623541)
- Enalapril inhibits the reaction [[Streptozocin results in increased lipid oxidation] which results in increased abundance of Malondialdehyde], in Heart (PMID 21416479)
- Enalapril inhibits the reaction [[Streptozocin results in increased lipid oxidation] which results in increased abundance of Malondialdehyde], in Liver (PMID 21416479)
- Enalapril inhibits the reaction [[Streptozocin results in increased lipid oxidation] which results in increased abundance of Malondialdehyde], in Kidney (PMID 21416479)
- [Endosulfan results in increased lipid oxidation] which results in increased abundance of Malondialdehyde, in Neocortex (PMID 27092634)
- [Endosulfan results in increased lipid oxidation] which results in increased abundance of Malondialdehyde, in Hippocampus (PMID 27092634)
- [endotoxin, Escherichia coli results in increased lipid oxidation] which results in increased abundance of Malondialdehyde, in Intestines (PMID 12006805)
- [endotoxin, Escherichia coli results in increased lipid oxidation] which results in increased abundance of Malondialdehyde, in Liver (PMID 12006805)
- [endotoxin, Escherichia coli results in increased lipid oxidation] which results in increased abundance of Malondialdehyde, in Lung (PMID 12006805)
- [epigallocatechin gallate co-treated with coenzyme Q10] inhibits the reaction [[Cisplatin results in increased lipid oxidation] which results in increased abundance of Malondialdehyde], in Kidney (PMID 25382014)
- epigallocatechin gallate inhibits the reaction [[1,2-Dimethylhydrazine results in increased lipid oxidation] which results in increased abundance of Malondialdehyde], in Colon (PMID 33754881)
- epigallocatechin gallate inhibits the reaction [[Cisplatin results in increased lipid oxidation] which results in increased abundance of Malondialdehyde], in Kidney (PMID 25382014)
- epigallocatechin gallate inhibits the reaction [[lead acetate results in increased lipid oxidation] which results in increased abundance of Malondialdehyde], in Testis (PMID 31054310)
- [epigallocatechin gallate results in decreased lipid oxidation] which results in decreased abundance of Malondialdehyde, in Testis (PMID 31054310)
- [Epirubicin results in increased lipid oxidation] which results in increased abundance of Malondialdehyde, in Hypothalamus (PMID 36822302)
- [Epirubicin results in increased lipid oxidation] which results in increased abundance of Malondialdehyde, in Ovary (PMID 36822302)
- [Epirubicin results in increased lipid oxidation] which results in increased abundance of Malondialdehyde, in Uterus (PMID 36822302)
- erastin promotes the reaction [[[Isoniazid co-treated with Rifampin co-treated with Pyrazinamide co-treated with Ethambutol] results in increased lipid oxidation] which results in increased abundance of Malondialdehyde], in Hepatocytes, Cell Line (PMID 36878459)
- er-xian decoction inhibits the reaction [[Cisplatin results in increased lipid oxidation] which results in increased abundance of Malondialdehyde], in Ovary (PMID 36567042)
- [Erythrosine results in increased lipid oxidation] which results in increased abundance of Malondialdehyde, in Stomach (PMID 39400474)
- [Erythrosine results in increased lipid oxidation] which results in increased abundance of Malondialdehyde, in Intestines (PMID 39400474)
- [Erythrosine results in increased lipid oxidation] which results in increased abundance of Malondialdehyde, in Colon (PMID 39400474)
- esculetin inhibits the reaction [[Doxorubicin results in increased lipid oxidation] which results in increased abundance of Malondialdehyde], in Liver (PMID 38567888)
- [estradiol 3-benzoate results in increased lipid oxidation] which results in increased abundance of Malondialdehyde, in Uterus (PMID 32967526)
- Estradiol inhibits the reaction [[Cisplatin results in increased lipid oxidation] which results in increased abundance of Malondialdehyde], in Ovary (PMID 36567042)
- Ethanol promotes the reaction [[[2,4-dichlorophenoxyacetic acid isooctyl ester results in increased abundance of 2,4-Dichlorophenoxyacetic Acid] which results in increased lipid oxidation] which results in increased abundance of Malondialdehyde], in Blood (PMID 36085217)
- Ethanol promotes the reaction [[[2,4-dichlorophenoxyacetic acid isooctyl ester results in increased abundance of 2,4-Dichlorophenoxyacetic Acid] which results in increased lipid oxidation] which results in increased abundance of Malondialdehyde], in Liver (PMID 36085217)
- Ethanol promotes the reaction [[[2,4-dichlorophenoxyacetic acid isooctyl ester results in increased abundance of 2,4-Dichlorophenoxyacetic Acid] which results in increased lipid oxidation] which results in increased abundance of Malondialdehyde], in Kidney (PMID 36085217)
- Ethanol promotes the reaction [[[2,4-dichlorophenoxyacetic acid isooctyl ester results in increased abundance of 2,4-Dichlorophenoxyacetic Acid] which results in increased lipid oxidation] which results in increased abundance of Malondialdehyde], in Heart (PMID 36085217)
- Ethanol promotes the reaction [[[2,4-dichlorophenoxyacetic acid isooctyl ester results in increased abundance of 2,4-Dichlorophenoxyacetic Acid] which results in increased lipid oxidation] which results in increased abundance of Malondialdehyde], in Lung (PMID 36085217)
- Ethanol promotes the reaction [[[2,4-dichlorophenoxyacetic acid isooctyl ester results in increased abundance of 2,4-Dichlorophenoxyacetic Acid] which results in increased lipid oxidation] which results in increased abundance of Malondialdehyde], in Testis (PMID 36085217)
- Ethanol promotes the reaction [[[[Oxygen deficiency co-treated with Blood Glucose deficiency] co-treated with [Oxygen co-treated with Blood Glucose]] results in increased lipid oxidation] which results in increased abundance of Malondialdehyde], in Liver (PMID 26747958)
- [Ethanol results in increased lipid oxidation] which results in increased abundance of Malondialdehyde, in Liver (PMID 27795452, 36085217)
- [Ethanol results in increased lipid oxidation] which results in increased abundance of Malondialdehyde, in Heart (PMID 30368987, 36085217)
- [Ethanol results in increased lipid oxidation] which results in increased abundance of Malondialdehyde, in Hippocampus (PMID 30372842)
- [Ethanol results in increased lipid oxidation] which results in increased abundance of Malondialdehyde, in Blood (PMID 36085217)
- [Ethanol results in increased lipid oxidation] which results in increased abundance of Malondialdehyde, in Brain (PMID 36085217)
- [Ethanol results in increased lipid oxidation] which results in increased abundance of Malondialdehyde, in Testis (PMID 36085217)
- [Ethanol results in increased lipid oxidation] which results in increased abundance of Malondialdehyde, in Stomach (PMID 24972622, 38341112)
- [ethylbenzene results in increased lipid oxidation] which results in increased abundance of Malondialdehyde, in Brain (PMID 21241565)
- [Eugenol affects lipid oxidation] which results in decreased abundance of Malondialdehyde, in Kidney (PMID 39793947)
- Eugenol inhibits the reaction [[Arsenic Trioxide results in increased lipid oxidation] which results in increased abundance of Malondialdehyde], in Heart (PMID 28494415)
- evodiamine inhibits the reaction [[Uric Acid results in increased lipid oxidation] which results in increased abundance of Malondialdehyde], in Serum (PMID 37555854)
- Exenatide inhibits the reaction [[aluminum phosphide results in increased lipid oxidation] which results in increased abundance of Malondialdehyde], in Heart (PMID 34569344)
- Exenatide inhibits the reaction [[Rotenone results in increased lipid oxidation] which results in increased abundance of Malondialdehyde], in Nervous System (PMID 28918840)
- Fatty Acids, Omega-3 inhibits the reaction [[tributyltin results in increased lipid oxidation] which results in increased abundance of Malondialdehyde], in Serum (PMID 32783468)
- [favipiravir results in increased lipid oxidation] which results in increased abundance of Malondialdehyde, in Lung (PMID 37942797)
- Febuxostat inhibits the reaction [[Arsenic Trioxide results in increased lipid oxidation] which results in increased abundance of Malondialdehyde], in Kidney (PMID 37689273)
- Febuxostat inhibits the reaction [[Paraquat results in increased lipid oxidation] which results in increased abundance of Malondialdehyde], in Lung (PMID 30726711)
- [Fenitrothion affects lipid oxidation] which results in increased abundance of Malondialdehyde, in Heart (PMID 34968465)
- [Fenitrothion affects lipid oxidation] which results in increased abundance of Malondialdehyde, in Liver (PMID 34802538)
- [Fenitrothion affects lipid oxidation] which results in increased abundance of Malondialdehyde, in Kidney (PMID 34802538)
- [Fenitrothion results in increased lipid oxidation] which results in increased abundance of Malondialdehyde, in Serum (PMID 31173782)
- [Fenofibrate co-treated with Resveratrol] inhibits the reaction [[Fructose results in increased lipid oxidation] which results in increased abundance of Malondialdehyde], in Liver (PMID 26973390)
- [fenpropathrin results in increased lipid oxidation] which results in increased abundance of Malondialdehyde, in Serum (PMID 32949931)
- fenugreek seed meal inhibits the reaction [[Streptozocin results in increased lipid oxidation] which results in increased abundance of Malondialdehyde], in Kidney Glomerulus (PMID 25057273)
- fenugreek seed meal inhibits the reaction [[Thiamethoxam results in increased lipid oxidation] which results in increased abundance of Malondialdehyde], in Heart (PMID 30520268)
- ferrostatin-1 inhibits the reaction [[7,8-Dihydro-7,8-dihydroxybenzo(a)pyrene 9,10-oxide results in increased lipid oxidation] which results in increased abundance of Malondialdehyde], in Hippocampus, Neurons, Cells, Cultured (PMID 39826883)
- ferrostatin-1 inhibits the reaction [[Acrylamide results in increased lipid oxidation] which results in increased abundance of Malondialdehyde], in Ganglia, Spinal, Neurons, Cells, Cultured (PMID 36154307)
- ferrostatin-1 inhibits the reaction [[Cadmium results in increased lipid oxidation] which results in increased abundance of Malondialdehyde], in Kidney, Cell Line, Transformed (PMID 39025289)
- ferrostatin-1 inhibits the reaction [[Doxorubicin results in increased lipid oxidation] which results in increased abundance of Malondialdehyde], in Myocytes, Cardiac, Cell Line, Transformed (PMID 38573338)
- ferrostatin-1 inhibits the reaction [[[Isoniazid co-treated with Rifampin co-treated with Pyrazinamide co-treated with Ethambutol] results in increased lipid oxidation] which results in increased abundance of Malondialdehyde], in Hepatocytes, Cell Line (PMID 36878459)
- ferulic acid inhibits the reaction [[Thioacetamide results in increased lipid oxidation] which results in increased abundance of Malondialdehyde], in Liver (PMID 32278740)
- [Finasteride affects lipid oxidation] which results in increased abundance of Malondialdehyde, in Testis (PMID 38216069)
- Finasteride inhibits the reaction [[Dietary Fats results in increased lipid oxidation] which results in increased abundance of Malondialdehyde], in Serum (PMID 39265715)
- Finasteride inhibits the reaction [[Galactose results in increased lipid oxidation] which results in increased abundance of Malondialdehyde], in Serum (PMID 39265715)
- Finasteride inhibits the reaction [[Testosterone results in increased lipid oxidation] which results in increased abundance of Malondialdehyde], in Prostate (PMID 27866977)
- [Finasteride results in increased lipid oxidation] which results in increased abundance of Malondialdehyde, in Testis (PMID 33003968)
- [fipronil results in increased lipid oxidation] which results in increased abundance of Malondialdehyde, in Brain (PMID 30777931, 36916050)
- [fipronil results in increased lipid oxidation] which results in increased abundance of Malondialdehyde, in Hippocampus (PMID 34352653)
- [fipronil results in increased lipid oxidation] which results in increased abundance of Malondialdehyde, in Neostriatum (PMID 34352653)
- [fipronil results in increased lipid oxidation] which results in increased abundance of Malondialdehyde, in Cerebellum (PMID 34352653)
- Fish Oils inhibits the reaction [[Formaldehyde results in increased lipid oxidation] which results in increased abundance of Malondialdehyde], in Placenta (PMID 39142364)
- [[Flavin Mononucleotide co-treated with Sodium Chloride co-treated with Edetic Acid co-treated with ammonium ferrous sulfate co-treated with NADP metabolite co-treated with Enzymes and Coenzymes] results in increased lipid oxidation] which results in increased abundance of Malondialdehyde (PMID 106178)
- [Flavoring Agents results in decreased lipid oxidation] which results in decreased abundance of Malondialdehyde, in Ovary (PMID 29119727)
- [Fluorides results in increased lipid oxidation] which results in increased abundance of Malondialdehyde, in Kidney (PMID 24958380)
- [Fluorouracil results in increased lipid oxidation] which results in increased abundance of Malondialdehyde, in Ovary (PMID 37335224)
- [Fluoxetine results in increased lipid oxidation] which results in increased abundance of Malondialdehyde, in Testis (PMID 26348076)
- [Flutamide results in increased lipid oxidation] which results in increased abundance of Malondialdehyde, in Hepatocytes, Cells, Cultured (PMID 25371773)
- Folic Acid inhibits the reaction [[Nicotine results in increased lipid oxidation] which results in increased abundance of Malondialdehyde], in Islets of Langerhans, Mitochondria (PMID 29972271)
- [Formaldehyde results in increased lipid oxidation] which results in increased abundance of Malondialdehyde, in Placenta (PMID 39142364)
- [Freund's Adjuvant results in increased lipid oxidation] which results in increased abundance of Malondialdehyde, in Hindlimb, Foot (PMID 32061742)
- [[Fructose co-treated with Streptozocin] results in increased lipid oxidation] which results in increased abundance of Malondialdehyde, in Testis (PMID 33823243)
- [Fructose results in increased lipid oxidation] which results in increased abundance of Malondialdehyde, in Liver (PMID 26973390)
- [Fructose results in increased lipid oxidation] which results in increased abundance of Malondialdehyde, in Serum (PMID 30710622, 33118400)
- [Fructose results in increased lipid oxidation] which results in increased abundance of Malondialdehyde, in Intra-Abdominal Fat (PMID 30710622)
- [Fructose results in increased lipid oxidation] which results in increased abundance of Malondialdehyde, in Kidney (PMID 31233715)
- FTH1 protein inhibits the reaction [Oxygen promotes the reaction [[[Oxygen deficiency co-treated with Glucose deficiency] results in increased lipid oxidation] which results in increased abundance of Malondialdehyde]], in Cerebral Cortex, Neurons, Cells, Cultured (PMID 16135072)
- [Galactose results in increased lipid oxidation] which results in increased abundance of Malondialdehyde, in Brain (PMID 28302704)
- [Galactose results in increased lipid oxidation] which results in increased abundance of Malondialdehyde, in Liver (PMID 32295448)
- [Galactose results in increased lipid oxidation] which results in increased abundance of Malondialdehyde, in Testis (PMID 32295448)
- [Galactose results in increased lipid oxidation] which results in increased abundance of Malondialdehyde, in Liver, Mitochondria (PMID 32295448)
- [Galactose results in increased lipid oxidation] which results in increased abundance of Malondialdehyde, in Testis, Mitochondria (PMID 32295448)
- [Galactose results in increased lipid oxidation] which results in increased abundance of Malondialdehyde, in Serum (PMID 39265715)
- galangin inhibits the reaction [[Doxorubicin results in increased lipid oxidation] which results in increased abundance of Malondialdehyde], in Hippocampus (PMID 35843304)
- Gallic Acid inhibits the reaction [[Cadmium results in increased lipid oxidation] which results in increased abundance of Malondialdehyde], in Heart Ventricles (PMID 34237468)
- Gallic Acid inhibits the reaction [[Cadmium results in increased lipid oxidation] which results in increased abundance of Malondialdehyde], in Liver (PMID 37886005)
- Gallic Acid inhibits the reaction [[Celecoxib results in increased lipid oxidation] which results in increased abundance of Malondialdehyde], in Myocytes, Cardiac, Cells, Cultured, Mitochondria (PMID 34715756)
- Gallic Acid inhibits the reaction [[Thioacetamide results in increased lipid oxidation] which results in increased abundance of Malondialdehyde], in Liver (PMID 32278740)
- [Gallic Acid results in increased lipid oxidation] which results in increased abundance of Malondialdehyde, in Testis (PMID 26268881)
- Genistein inhibits the reaction [[2-amino-1-methyl-6-phenylimidazo(4,5-b)pyridine results in increased lipid oxidation] which results in increased abundance of Malondialdehyde], in Plasma (PMID 10647909)
- Genistein inhibits the reaction [[Diethylhexyl Phthalate results in increased lipid oxidation] which results in increased abundance of Malondialdehyde], in Testis (PMID 29328408)
- Genistein inhibits the reaction [[Paraquat results in increased lipid oxidation] which results in increased abundance of Malondialdehyde], in Liver (PMID 34214573)
- [Gentamicins results in increased lipid oxidation] which results in increased abundance of Malondialdehyde, in Testis (PMID 30721722)
- geraniol inhibits the reaction [[2-Acetylaminofluorene results in increased lipid oxidation] which results in increased abundance of Malondialdehyde], in Liver (PMID 26364502)
- geraniol inhibits the reaction [[Hydrogen Peroxide results in increased lipid oxidation] which results in increased abundance of Malondialdehyde], in Liver (PMID 28163957)
- geraniol inhibits the reaction [[Hydrogen Peroxide results in increased lipid oxidation] which results in increased abundance of Malondialdehyde], in Serum (PMID 28163957)
- geraniol inhibits the reaction [[[Methionine deficiency co-treated with Choline deficiency] results in increased lipid oxidation] which results in increased abundance of Malondialdehyde], in Liver (PMID 26695085)
- geraniol inhibits the reaction [[Palmitic Acid results in increased lipid oxidation] which results in increased abundance of Malondialdehyde], in Hepatocytes, Cells, Cultured (PMID 26695085)
- geraniol inhibits the reaction [[Streptozocin results in increased lipid oxidation] which results in increased abundance of Malondialdehyde], in Sciatic Nerve, Cytosol (PMID 24752916)
- geraniol inhibits the reaction [[Streptozocin results in increased lipid oxidation] which results in increased abundance of Malondialdehyde], in Neocortex (PMID 24752916)
- geraniol inhibits the reaction [[Streptozocin results in increased lipid oxidation] which results in increased abundance of Malondialdehyde], in Cerebellum (PMID 24752916)
- geraniol inhibits the reaction [[Streptozocin results in increased lipid oxidation] which results in increased abundance of Malondialdehyde], in Hippocampus (PMID 24752916)
- geraniol inhibits the reaction [[Streptozocin results in increased lipid oxidation] which results in increased abundance of Malondialdehyde], in Corpus Striatum, Mitochondria (PMID 24752916)
- geraniol inhibits the reaction [[Streptozocin results in increased lipid oxidation] which results in increased abundance of Malondialdehyde], in Prostate (PMID 28904557)
- geraniol inhibits the reaction [[Trinitrobenzenesulfonic Acid results in increased lipid oxidation] which results in increased abundance of Malondialdehyde], in Colon (PMID 26165751)
- [geraniol results in decreased lipid oxidation] which results in decreased abundance of Malondialdehyde, in Cerebellum (PMID 24752916)
- [geraniol results in decreased lipid oxidation] which results in decreased abundance of Malondialdehyde, in Neocortex (PMID 24752916)
- [[geraniol results in decreased response to wounding] which results in decreased lipid oxidation] which results in decreased abundance of Malondialdehyde, in Spinal Cord (PMID 28334550)
- [[geraniol results in increased negative regulation of response to wounding] which results in decreased lipid oxidation] which results in decreased abundance of Malondialdehyde, in Serum (PMID 28105094)
- GHRL protein inhibits the reaction [[Cisplatin results in increased lipid oxidation] which results in increased abundance of Malondialdehyde], in Liver (PMID 34151639)
- gingerol inhibits the reaction [[Streptozocin results in increased lipid oxidation] which results in increased abundance of Malondialdehyde], in Prostate (PMID 28904557)
- ginsenoside Rd inhibits the reaction [[APP protein modified form results in increased lipid oxidation] which results in increased abundance of Malondialdehyde], in Hippocampus, Neurons, Cells, Cultured (PMID 26111763)
- ginsenoside Rg1 inhibits the reaction [[1-Naphthylisothiocyanate results in increased lipid oxidation] which results in increased abundance of Malondialdehyde], in Serum (PMID 32198087)
- ginsenoside Rg3 inhibits the reaction [[dimethoxon results in increased lipid oxidation] which results in increased abundance of Malondialdehyde], in Lung (PMID 26240163)
- Glutamine inhibits the reaction [[Fructose results in increased lipid oxidation] which results in increased abundance of Malondialdehyde], in Kidney (PMID 31233715)
- Gly(14)-Humanin inhibits the reaction [[AGT protein results in increased lipid oxidation] which results in increased abundance of Malondialdehyde], in Aorta, Myocytes, Smooth Muscle, Cells, Cultured, Intracellular Space (PMID 36289015)
- Glycyrrhetinic Acid inhibits the reaction [[bisphenol A results in increased lipid oxidation] which results in increased abundance of Malondialdehyde], in Heart (PMID 38348715)
- [Glyphosate results in increased lipid oxidation] which results in increased abundance of Malondialdehyde, in Bone and Bones (PMID 32145347)
- [Glyphosate results in increased lipid oxidation] which results in increased abundance of Malondialdehyde, in Liver (PMID 30821249)
- gossypin inhibits the reaction [[Lipopolysaccharides results in increased lipid oxidation] which results in increased abundance of Malondialdehyde] (PMID 37148149)
- Grape Seed Extract inhibits the reaction [[[Cadmium Chloride results in increased abundance of Cadmium] which results in increased lipid oxidation] which results in increased abundance of Malondialdehyde], in Serum (PMID 26935153)
- [Grape Seed Extract results in increased lipid oxidation] which results in increased abundance of Malondialdehyde, in Serum (PMID 26935153)
- Haloperidol inhibits the reaction [[potassium bromate results in increased lipid oxidation] which results in increased abundance of Malondialdehyde], in Kidney (PMID 37865952)
- Hemin inhibits the reaction [[Lipopolysaccharides results in increased lipid oxidation] which results in increased abundance of Malondialdehyde], in Lung (PMID 27830717)
- Hemin inhibits the reaction [[Lipopolysaccharides results in increased lipid oxidation] which results in increased abundance of Malondialdehyde], in Macrophages, Alveolar, Cell Line (PMID 27830717)
- Hemin inhibits the reaction [[[[[Oxygen deficiency co-treated with Blood Glucose deficiency] co-treated with [Oxygen co-treated with Blood Glucose]] co-treated with Ethanol] results in increased lipid oxidation] which results in increased abundance of Malondialdehyde], in Liver (PMID 26747958)
